# Tigger transposable element derived protein
Organism: Homo sapiens
Source: UniProt family, family

Members (9):
JRK, JRKL, TIGD1, TIGD2, TIGD3, TIGD4, TIGD5, TIGD6, TIGD7